ABC-2 type transport system permease protein
KEGG ortholog K01992
Symbol: ABC-2.P

Functional classification:
KEGG Orthology (KO) > Brite Hierarchies > Protein families: signaling and cellular processes > Transporters
Transporters > ABC transporters, prokaryotic type > ABC-2 type and other transporters > ABC-2 type transporter

Genes in model organisms:
Escherichia coli K-12 MG1655: yadH, ybhR, ybhS, yhhJ
Bacillus subtilis subsp. subtilis 168: ydbK, yfiM, yfiN, yhcI, natB, ecsB, ythQ, yvfS, yxlG
Mycobacterium tuberculosis H37Rv: Rv1457c, Rv1686c, drrB, drrC
Pseudomonas aeruginosa PAO1: PA2811, PA3400, PA3401, PA5230
Synechocystis sp. PCC 6803: ycf38

Cross-references:
COG: COG0842 COG1277 COG1668 COG1682 COG3694
TC: 3.A.1
